ModelSEED biochemistry: EC 3.6.2

3 reactions.

rxn00381 | Adenylylsulfate sulfohydrolase | H2O + APS => AMP + Sulfate + 2 H+ | EC 3.6.2.1; dG'0 -19.6 +/- 0.3 kcal/mol (eQuilibrator); KEGG R00531; MetaCyc ADENYLYLSULFATASE-RXN; Rhea 17041, 17042, 17043, 17044; also called Adenylylsulfatase; adenosine 5-phosphosulfate sulfohydrolase; adenylyl-sulfate sulfohydrolase
rxn19073 | adenylyl-sulfate sulfohydrolase | H2O + APS => AMP + Sulfate + 2 H+ | EC 3.6.2.1; dG'0 -19.6 +/- 0.3 kcal/mol (eQuilibrator); KEGG R00531; MetaCyc ADENYLYLSULFATASE-RXN; Rhea 17041, 17042, 17043, 17044; also called Adenylylsulfatase; Adenylylsulfate sulfohydrolase; adenosine 5-phosphosulfate sulfohydrolase; adenylylsulfate sulfohydrolase; obsolete duplicate of rxn00381, rxn32985
rxn32985 | Adenylylsulfatase | H2O + APS => AMP + Sulfate + 2 H+ | EC 3.6.2.1; dG'0 -19.6 +/- 0.3 kcal/mol (eQuilibrator); KEGG R00531; MetaCyc ADENYLYLSULFATASE-RXN; Rhea 17041, 17042, 17043, 17044; also called Adenylylsulfate sulfohydrolase; adenosine 5-phosphosulfate sulfohydrolase; adenylyl-sulfate sulfohydrolase; adenylylsulfate sulfohydrolase; obsolete duplicate of rxn00381, rxn19073